Pathway: cellulose degradation
Organism: Hominimerdicola alba (Ruminococcus albus)

Class: Glycan metabolism

Member: Beta-glucosidase, UniProt P15885, EC 3.2.1.21
  Hydrolysis of terminal, non-reducing beta-D-glucosyl residues with release of beta-D-glucose.
